Ligand: BTNL8
Organism: Homo sapiens
Protein name: Butyrophilin-like protein 8

Receptors in cell-cell communication lists:
GP6 (Platelet glycoprotein VI): listed by Cellinker (via LIANA), NicheNet v2
LILRA1 (Leukocyte immunoglobulin-like receptor subfamily A member 1): listed by Cellinker (via LIANA), NicheNet v2
LILRA3 (Leukocyte immunoglobulin-like receptor subfamily A member 3): listed by Cellinker (via LIANA), NicheNet v2
LILRB1 (Leukocyte immunoglobulin-like receptor subfamily B member 1): listed by Cellinker (via LIANA), NicheNet v2
LILRB2 (Leukocyte immunoglobulin-like receptor subfamily B member 2): listed by Cellinker (via LIANA), NicheNet v2
LILRB3 (Leukocyte immunoglobulin-like receptor subfamily B member 3): listed by Cellinker (via LIANA), NicheNet v2
SIGLEC6 (Sialic acid-binding Ig-like lectin 6): listed by Cellinker (via LIANA), NicheNet v2